Reaction: Undecaprenyl-diphosphate-galactose-rhamnose-mannose-abequose (MNXM1094367) + CDP (MNXM1102191) = Undecaprenyl-diphosphate-galactose-rhamnose-mannose (MNXM723014) + CDP-abequose (MNXM736337)
Not balanced or not checked.

The same reaction in each source database:
- BiGG: CDP C9H12N3O11P2 + H+ + Undecaprenyl-diphosphate-galactose-rhamnose-mannose-abequose = Undecaprenyl-diphosphate-galactose-rhamnose-mannose + CDP-abequose

Names: Abequosyl transferase LPS O antigen biosynthesis

Source identifiers: BiGG OALT
MetaNetX MNXR138664
